Sema3c (MGI:MGI:107557)
GO-CAM causal activity model. Organism: Mus musculus.

Annotated activities:
- Sema3c acts causally upstream of or within heart development (results in development of heart left ventricle) [mutant phenotype: PMID 11688556]
- Sema3c acts causally upstream of or within blood vessel remodeling [mutant phenotype: PMID 11688556]
- Sema3c acts causally upstream of or within heart development (results in development of outflow tract) [mutant phenotype: PMID 11688556]
- Sema3c acts causally upstream of or within dichotomous subdivision of terminal units involved in salivary gland branching [direct assay: PMID 17626059]
- Sema3c acts causally upstream of or within heart development (results in development of aorta) [mutant phenotype: PMID 11688556]
- Sema3c acts causally upstream of or within post-embryonic development [mutant phenotype: PMID 11688556]
- Sema3c acts causally upstream of or within heart development (results in development of pulmonary artery) [mutant phenotype: PMID 11688556]
- Sema3c acts causally upstream of or within neural crest cell migration (occurs in outflow tract; results in movement of migratory neural crest cell) [mutant phenotype: PMID 11688556]
- Sema3c acts causally upstream of or within heart development (results in development of stapedial artery) [mutant phenotype: PMID 11688556]
- Sema3c has semaphorin receptor binding; input Nrp2 [physical interaction: PMID 15239958]
- Sema3c has semaphorin receptor binding; input Nrp1 [physical interaction: PMID 15239958]
Other statements:
- Sema3c (located in extracellular region) [direct assay: PMID 15239958]